Lipoprotein biosynthesis (diacylglyceryl transfer) in Methylocella silvestris (strain DSM 15510 / CIP 108128 / LMG 27833 / NCIMB 13906 / BL2)

Class: Protein modification

Member: Phosphatidylglycerol--prolipoprotein diacylglyceryl transferase, gene lgt (Msil_1135), UniProt B8ENH3, EC 2.5.1.145
  L-cysteinyl-[prolipoprotein] + a 1,2-diacyl-sn-glycero-3-phospho-(1'-sn-glycerol) = an S-1,2-diacyl-sn-glyceryl-L-cysteinyl-[prolipoprotein] + sn-glycerol 1-phosphate + H(+) [RHEA:56712]
  Location: Cell inner membrane; Multi-pass membrane protein
  Evidence for the pathway: by sequence model
